Curated chemical-gene interactions, Comparative Toxicogenomics Database
Organism: Mesocricetus auratus

Interactions in context:
- NAT1 protein results in increased acetylation of the compound (PMID 12618593)
- NAT2 protein results in increased acetylation of the compound (PMID 12618593)

Compound: N-hydroxy-4-aminobiphenyl (MeSH C014593)
